MNXR99295: Beta oxidation of long chain fatty acid

Reaction: NADH (MNXM10) + acetyl-CoA (MNXM1104266) + tetradecanoyl-CoA (MNXM1104283) + FADH2 (MNXM1105762) + 3 H(+) (MNXM1) = hexadecanoyl-CoA (MNXM1106160) + FAD (MNXM1364149) + CoA (MNXM727276) + NAD(+) (MNXM8) + H2O (WATER)
Mass and charge balanced.

The same reaction in each source database:
- BiGG FAOXC160140m (Beta oxidation of long chain fatty acid): Acetyl-CoA + Flavin adenine dinucleotide reduced + H+ + Nicotinamide adenine dinucleotide - reduced + Tetradecanoyl-CoA (n-C14:0CoA) = Coenzyme A + Flavin adenine dinucleotide oxidized + H2O H2O + Nicotinamide adenine dinucleotide + Palmitoyl-CoA (n-C16:0CoA)
- VMH FAOXC16C14m: Water + Nicotinamide adenine dinucleotide + Coenzyme A + Flavin adenine dinucleotide oxidized + Palmitoyl-CoA (n-C16:0CoA) => h + Nicotinamide adenine dinucleotide - reduced + Acetyl-CoA + Flavin adenine dinucleotide reduced + Tetradecanoyl-CoA (n-C14:0CoA)
